FEZ2 (Homo sapiens): relations recorded in Comparative Toxicogenomics Database

FEZ2 is affected by Delta(9)-tetrahydrocannabinol [PMID 32272438]; FR900359 [PMID 37730182]; N-nitrosodimethylamine [PMID 17547211]; Resveratrol [PMID 23557933]; aflatoxin B1 [PMID 30157460]; all-trans-retinoic acid [PMID 33167477]; antimycin A [PMID 33512557]; aristolochic acid A [PMID 33212167]; benzo[a]pyrene [PMID 27901495]; bisphenol A [PMID 25181051, 30903817, 31601247]; carbamazepine [PMID 25979313]; cobalt dichloride [PMID 19320972, 19376846, 21139344]; coumarin [PMID 35688186]; cyclosporin A [PMID 25562108]; dicrotophos [PMID 28302478]; doxorubicin [PMID 29803840]; ethylbenzene [PMID 26018793]; isotretinoin [PMID 20436886]; nickel sulfate [PMID 22714537]; ozone [PMID 35430440]; quercetin [PMID 21632981]; rotenone [PMID 33512557]; tebufenpyrad [PMID 33512557]; testosterone [PMID 21475673]; toluene [PMID 26018793].
FEZ2 is affected by tunicamycin [PMID 22378314]; valproic acid [PMID 25979313]; xylene [PMID 26018793].